Reaction class: C5a-C6a:N1a+*-*+O6a:C8y+O5a-C8y+O6a
KEGG reaction class RC00100 (atom-type changes at the reaction centre, the different atoms and the matched atoms)

Substrate-product pairs:
* NAD+ / Deamino-NAD+
* Nicotinamide / Nicotinate
* Benzoate / Benzamide
* Nicotinamide D-ribonucleotide / Nicotinate D-ribonucleotide
* 3,5-Dibromo-4-hydroxybenzoate / 3,5-Dibromo-4-hydroxybenzamide

Reactions:
* ATP + Deamino-NAD+ + Ammonia <=> AMP + Diphosphate + NAD+ (R00189)
* ATP + Deamino-NAD+ + L-Glutamine + H2O <=> AMP + Diphosphate + NAD+ + L-Glutamate (R00257)
* Nicotinamide + H2O <=> Nicotinate + Ammonia (R01268)
* Nicotinamide D-ribonucleotide + H2O <=> Nicotinate D-ribonucleotide + Ammonia (R02322)
* Benzamide + H2O <=> Benzoate + Ammonia (R05590)
* 3,5-Dibromo-4-hydroxybenzamide + H2O <=> 3,5-Dibromo-4-hydroxybenzoate + Ammonia (R07782)

Pathways:
* Fluorobenzoate degradation (rn00364)
* Aminobenzoate degradation (rn00627)
* Nicotinate and nicotinamide metabolism (rn00760)
* Metabolic pathways (rn01100)
* Microbial metabolism in diverse environments (rn01120)
* Biosynthesis of cofactors (rn01240)

Orthologs:
* amidase [EC:3.5.1.4] (K01426)
* nicotinamidase [EC:3.5.1.19] (K01440)
* NAD+ synthase [EC:6.3.1.5] (K01916)
* NAD+ synthase (glutamine-hydrolysing) [EC:6.3.5.1] (K01950)
* nicotinamide-nucleotide amidase [EC:3.5.1.42] (K03742)
* nicotinamide-nucleotide amidase [EC:3.5.1.42] (K03743)
* nicotinamidase/pyrazinamidase [EC:3.5.1.19 3.5.1.-] (K08281)
